SUPT5H: innate immunity interactions
Curated in InnateDB. Organism: Homo sapiens.

- SUPT5H physically interacts with TNFAIP3 (physical interaction). chromatin immunoprecipitation assays, T cell, T-lymphocyte cell line, PMID 17962196
- SUPT5H physically interacts with USF1 (physical interaction). coimmunoprecipitation, embryonic kidney cell line, PMID 17962196